Citrate cycle (TCA cycle) in an organism that the file does not name
Subsystem of OptFlux repository model iMF721, a genome-scale metabolic model of an organism that the file does not name. It holds 12 reactions and 12 genes.
The model file names no subsystems; reactions are grouped by the subsystem or pathway that their identifiers have in BiGG, VMH, KEGG or MetaCyc, so a group may be only a fragment of its pathway.

1. Isocitrate:NADP+ oxidoreductase (decarboxylating) (rxn01387), EC 1.1.1.42
   NADP + Isocitrate <-> NADPH + H+ + Oxalosuccinate  (cytosol)
   Genes: PSHAa1303 and PSHAa1727

2. Oxalosuccinate:NADP+ oxidoreductase (decarboxylating) (rxn00199), EC 1.1.1.42
   H+ + Oxalosuccinate -> CO2 + 2-Oxoglutarate  (cytosol)
   Genes: PSHAa1303 and PSHAa1727

3. Isocitrate:NAD+ oxidoreductase (decarboxylating) (rxn00505), EC 1.1.1.41
   NAD + Isocitrate <-> NADH + CO2 + 2-Oxoglutarate  (cytosol)
   Genes: PSHAb0465

4. 2-Oxoglutarate:Thiamin diphosphate 2-oxidoreductase(decarboxylating (rxn00441), EC 1.2.4.2
   2-Oxoglutarate + TPP + H+ -> CO2 + 3-Carboxy-1-hydroxypropyl-ThPP  (cytosol)
   Genes: PSHAa1647

5. 3-Carboxy-1-hydroxypropyl-ThPP:lipoamde (rxn02376), EC 1.2.4.2
   Lipoamide + 3-Carboxy-1-hydroxypropyl-ThPP <-> TPP + S-Succinyldihydrolipoamide  (cytosol)
   Genes: PSHAa1647

6. succinyl-CoA:enzyme N6-(dihydrolipoyl)lysine S-succinyltransferase (rxn01872), EC 2.3.1.61
   Succinyl-CoA + Dihydrolipoamide <-> CoA + S-Succinyldihydrolipoamide  (cytosol)
   Genes: PSHAa1646

7. (S)-malate:NAD+ oxidoreductase (rxn00248), EC 1.1.1.299, 1.1.1.37
   NAD + L-Malate <-> NADH + Oxaloacetate + H+  (cytosol)
   Genes: PSHAa2658

8. Citrate oxaloacetate-lyase ((pro-3S)-CH2COO- -> acetyl-CoA) (rxn00256), EC 2.3.3.3
   CoA + H+ + Citrate <-> H2O + Acetyl-CoA + Oxaloacetate  (cytosol)
   Genes: PSHAa1653

9. (S)-Malate hydro-lyase (rxn00799), EC 4.2.1.2
   L-Malate -> H2O + Fumarate  (cytosol)
   Genes: (PSHAa0048) or (PSHAa1166)

10. Succinate:CoA ligase (ADP-forming) (rxn00285), EC 6.2.1.5
   ATP + CoA + Succinate -> ADP + Phosphate + Succinyl-CoA  (cytosol)
   Genes: PSHAa1645 and PSHAa1644

11. citrate hydro-lyase (rxn00974), EC 4.2.1.3
   Citrate <-> H2O + cis-Aconitate  (cytosol)
   Genes: PSHAa0159

12. isocitrate hydro-lyase (rxn01388), EC 4.2.1.3
   Isocitrate <-> H2O + cis-Aconitate  (cytosol)
   Genes: PSHAa0159